# 1-propanol dehydrogenase
KEGG ortholog K13921
Symbol: pduQ

Reactions catalysed:
- Propane-1-ol + NAD+ <=> Propanal + NADH + H+ (R02377)

Pathways:
- Propanoate metabolism (map00640)
- Metabolic pathways (map01100)

Cross-references:
- COG: COG1454

References:
- Liu Y et al. PduL is an evolutionarily distinct phosphotransacylase involved in B12-dependent 1,2-propanediol degradation by Salmonella enterica serovar typhimurium LT2. J Bacteriol 189:1589-96 (2007) PMID:17158662
- Xue J et al. Exogenous or L-rhamnose-derived 1,2-propanediol is metabolized via a pduD-dependent pathway in Listeria innocua. Appl Environ Microbiol 74:7073-9 (2008) PMID:18805996
